Amlodipine benzoate
KEGG drug D11881
Also called: Katerzia (TN)

## Properties
- Formula: C20H25ClN2O5. C7H6O2
- Exact mass: 530.1820
- Mol weight: 530.99

## Efficacy
- Antihypertensive, Vasodilator, Calcium channel blocker

## Diseases
- Hypertension
- Coronary artery disease

## Targets
- CACNA1-L

## Pathways of the targets
- Calcium signaling pathway (hsa04020)
- Cardiac muscle contraction (hsa04260)
- Adrenergic signaling in cardiomyocytes (hsa04261)
- Vascular smooth muscle contraction (hsa04270)

## Metabolism
- Enzyme: CYP3A4

## Class
- Cardiovascular agent
- DG01575  Calcium channel blocker
- DG01496  Calcium channel L type blocker
- DG03231  Antihypertensive
- DG01928  Dihydropyridine calcium channel blocker
- Metabolizing enzyme substrate
- DG01633  CYP3A/CYP3A4 substrate
- DG02913  CYP3A4 substrate

## Classification
- Anatomical Therapeutic Chemical (ATC) classification > C CARDIOVASCULAR SYSTEM > C08 CALCIUM CHANNEL BLOCKERS > C08C SELECTIVE CALCIUM CHANNEL BLOCKERS WITH MAINLY VASCULAR EFFECTS > C08CA Dihydropyridine derivatives > C08CA01 Amlodipine
- Drug groups > Cardiovascular agent > DG01575  Calcium channel blocker > DG01496  Calcium channel L type blocker > DG00322  Amlodipine
- Drug groups > Cardiovascular agent > DG03231  Antihypertensive > DG01928  Dihydropyridine calcium channel blocker > DG00322  Amlodipine
- Drug groups > Metabolizing enzyme substrate > DG01633  CYP3A/CYP3A4 substrate > DG02913  CYP3A4 substrate > DG00322  Amlodipine
- Drug classes > Cardiovascular agent > DG01928  Dihydropyridine calcium channel blocker
- Drug classes > Cardiovascular agent > DG03231  Antihypertensive
- Target-based classification of drugs > Ion channels > Voltage-gated ion channels > Calcium channels > CACNA1-L
- Drug metabolizing enzymes and transporters [br08309.html] > Drug metabolizing enzymes

## Comment
- ATC code: C08CA01
- Chemical structure group: DG00322
- Product (DG00322): D00615<JP/US> D11881<US>

## Cross-references
- PubChem: 433774556
